Phosphatidylethanolamine biosynthesis in Neisseria gonorrhoeae

Class: Phospholipid metabolism

Sub-pathway: phosphatidylethanolamine from CDP-diacylglycerol
Step 2 of 2: Phosphatidylserine decarboxylase proenzyme, gene psd, UniProt Q50967, EC 4.1.1.65
  a 1,2-diacyl-sn-glycero-3-phospho-L-serine + H(+) = a 1,2-diacyl-sn-glycero-3-phosphoethanolamine + CO2 [RHEA:20828]
  Cofactors: pyruvate
  Location: Cell membrane; Peripheral membrane protein
  Function: Catalyzes the formation of phosphatidylethanolamine (PtdEtn) from phosphatidylserine (PtdSer).
  Evidence for the pathway: by sequence model
